Combined Inhibition of NEDD8-Activating Enzyme and mTOR Suppresses NF2 Loss-Driven Tumorigenesis.
Combined Inhibition of NEDD8-Activating Enzyme and mTOR Suppresses NF2 Loss-Driven Tumorigenesis. Jonathan Cooper, et al. Mol Cancer Ther. ;16(8):1693-1704. PMC5929164, F5

In NF2/Merlin-mutant tumors, dysregulated CRL4DCAF1 and mTORC1 are two predominant oncogenic signaling nodes sustaining tumor growth. MLN4924 inhibits YAP activity in multiple Merlin-mutant tumors and transcription of canonical pro-proliferative and anti-apoptotic YAP targets in mesothelioma. GDC-0980 inhibits mTOR and PI3K, thereby inhibiting downstream mechanisms supporting tumor growth and maintenance including proliferation, survival, protein synthesis, and cell growth. Tumor-promoting mechanisms are indicated in red, tumor-suppressive mechanisms in blue.

Candidate Homo sapiens genes, from OCR of the figure and alias matching: NF2, NEDD8, LATS2, LATS1
